Organism: Homo sapiens
Source: GPCRdb, functional category of intercellular communication
Parent category: receptor

Members (5):
1. SSTR1, SSTR2, SSTR3, SSTR4, SSTR5

Category: class a rhodopsin peptide somatostatin